Relations of Homo sapiens 3,5-Diiodothyronine in Recon X, through Pathway Commons
Pathway Commons derived these pairs by rule from the database's reactions. Any PMIDs belong to those reactions, and may not test the pair.

3,5-Diiodothyronine is used to produce UDP(3-) [PMID 3988241, 7263841, 8333863].
3,5-Diiodothyronine reacts with UDP-alpha-D-glucuronate(3-) [PMID 3988241, 7263841, 8333863]; sulfate [PMID 2765556, 3988241, 7263841, 8767510, 11861502].